Relations of Homo sapiens MIR300 in Comparative Toxicogenomics Database, through Pathway Commons
This database curates links between chemicals and genes. Its gene-to-gene pairs are inferred by rule, often only because both genes are linked to the same chemical, so the cited papers may not show a direct effect.

MIR300 changes the state of RELA [PMID 31048002].
MIR300 controls expression of CCND1 [PMID 31048002]; CDKN1A [PMID 31048002]; NFKBIA [PMID 31048002]; PCNA [PMID 31048002].
MIR300 is affected by aflatoxin B1 [PMID 30157460]; benzo[a]pyrene [PMID 27901495]; benzo[e]pyrene [PMID 30157460]; methapyrilene [PMID 30157460]; methylisothiazolinone [PMID 31629900]; shikimic acid [PMID 31048002].